Organism: Homo sapiens

Complexes listed under this subunit:
1. MKP3-CK2alpha complex: [this subunit], DUSP6 [Compleat; PMID 15284227]
2. protein kinase CK2 complex: CSNK2A2, CSNK2B, [this subunit], LY6G5B [Compleat; PMID 3468112]
3. UTP C complex: CSNK2A2, CSNK2B, [this subunit], LY6G5B, NOL6, RRP7A [Compleat; PMID 14759368]
4. Ksr1-CK2 complex: CSNK2A2, CSNK2B, [this subunit], KSR2, KSR1, LY6G5B [Compleat; PMID 17174095]
5. Casein kinase II-HMG1 complex: HMGB1, CSNK2A2, CSNK2B, [this subunit] [CORUM, Compleat; PMID 12591939]
6. [this subunit] x2 [PDB; PDB:6eii, PDB:6hme, PDB:5oue, PDB:8pvp, PDB:7b8i, PDB:9hkp, PDB:5otd, PDB:9qss]
7. HT_DM_Cluster68: EFCAB14, CSNK2A2, MFAP1, CSNK2B, [this subunit], PRPF38A, LY6G5B [Compleat; PMID 22036573]
8. FACT complex, UV-activated: CSNK2A2, CSNK2B, [this subunit], SSRP1, SUPT16H [CORUM, Compleat; PMID 11239457]
9. OGT x2, [this subunit] x2 [PDB; PDB:5vif, PDB:5hgv, PDB:4gyy, PDB:5vie, PDB:4gz3, PDB:3pe4, PDB:3tax, PDB:6e37]
10. HT_SC_Cluster14: CHD1, CHD2, CSNK2A2, CSNK2B, [this subunit], SSRP1, CHD3, CHD4, CDC73, CTR9, PAF1, LY6G5B, LEO1, RTF1, SUPT16H [Compleat]
11. Casein kinase II (beta-dimer, alpha, alpha'): CSNK2A2, CSNK2B x2, [this subunit] [CORUM, Compleat, ComplexPortal, KEGG-MEDICUS, hu.MAP2; PMID 12396231, 7768894, 11574463, 14755292, 12591939]
12. Casein kinase II (beta-dimer, alpha-dimer): CSNK2B x2, [this subunit] x2 [CORUM, Compleat, ComplexPortal, PDB, SPIKE, hu.MAP, hu.MAP2; PMID 12396231, 7768894, 11574463, 24594356, 14755292, 22506723, 24175891; PDB:1jwh, PDB:4md7, PDB:4md8, PDB:4dgl, PDB:4nh1, PDB:4md9]

Subunit: CSNK2A1